BRAF_Model (GINsim logical model, repository sybila/biodivine-boolean-models)


Species
- PTEN: levels 0-1. PTEN = phosphatase and tensin homolog  VARIABLE: PTEN protein expression level  p53 induces transcription of the PTEN gene and elevates cellular levels of the PTEN protein, which in turn inhibits activation of Akt. PMID:12217521
- AKT: levels 0-1. AKT1 = v-akt murine thymoma viral oncogene homolog 1 AKT2 = v-akt murine thymoma viral oncogene homolog 2 AKT3 = v-akt murine thymoma viral oncogene homolog 3  VARIABLE: AKT (any isoform) phosphorylation level  Grb2 recruits the docking protein Gab1, which is tyrosine phosphorylated by FGFR, leading to recruitment and activation of the PI3K-Akt cell survival pathway. EGF stimulates a cell survival pathway mediated by phosphoinositide 3-kinase (PI3K) and the protein kinase Akt by an indirect mechanism in which tyrosine phosphorylation of the docking protein Gab1 or ErbB3 by EGFR leads to recrui
- PDPK1: levels 0-1. PDK1 = pyruvate dehydrogenase kinase, isozyme 1  VARIABLE: PDK1 activation level  PDK1 is a PI3K target, leading to activation of p70 and subsequent cell growth. Signaling proteins with pleckstrin-homology (PH) domains accumulate at sites of PI3K activation by directly binding to PI(3,4,5)P3. Of particular interest are the protein serine-threonine kinases Akt and phosphoinositide-dependent kinase 1 (PDK1). Association with PI(3,4,5)P3 at the membrane brings these proteins into proximity and facilitates phosphorylation of Akt by PDK1. This phosphorylation stimulates the catalytic activity of Ak
- p70: levels 0-2. RPS6KB1 = ribosomal protein S6 kinase, 70kDa, polypeptide 1 RPS6KB2 = ribosomal protein S6 kinase, 70kDa, polypeptide 2  VARIABLE: p70 (any isoform) phosphorylation level  PDK1 is a PI3K target, leading to activation of p70 (through phosphorylation) and subsequent cell growth. PMID:12040186  p70 activation requires both ERK cascade and PI3K/AKT cascade, at least in some cell types. PMID:11940578, PMID:10601235, PMID:11431469
- ERK: levels 0-2. MAPK1 = mitogen-activated protein kinase 1 MAPK3 = mitogen-activated protein kinase 3  VARIABLE: ERK (any isoform) phosphorylation level  Once activated, Raf family members are capable of initiating the phosphorylation cascade, whereby Raf activates MEK, and MEK in turn activates ERK. PMID:17496910  Spry is induced by activated ERK, through phosphorylation on Tyr55. PMID:15173823  Caspase 9 is efficiently phosphorylated on Thr125 by ERK in vitro, suggesting that it is targeted directly by ERK in vivo. This is one of the ways ERK plays its anti-apoptotic role. PMID:12792650  MSK1 and MSK2 are p
- Proliferation: levels 0-2. Proliferation  VARIABLE: proliferation enablement  Proliferation is an output variable of the model.  Modelling hypotheses: proliferation is supposed to be enabled when both MYC and p70 are activated, and p21 (CDK inhibitor) is inactive  PDK1 is a PI3K target, leading to activation of p70 and subsequent cell growth. PMID:12040186  MYC contributes to E2F-induced cell cycle progression. PMID:11805123  Cell growth arrest is induced through cyclin-dependent kinase inhibitor p21 WAF1/CIP1. PMID:8614832
- MEK: levels 0-2. MAP2K1 = mitogen-activated protein kinase kinase 1 MAP2K2 = mitogen-activated protein kinase kinase 2  VARIABLE: MEK (any isoform) phosphorylation level  Once activated, Raf family members are capable of initiating the phosphorylation cascade, whereby Raf activates MEK, and MEK in turn activates ERK. PMID:17496910  MEK is continuously dephosphorylated by PP2A (PPP2CA), whose activity is stimulated by p38: p38 activity increases the physical association between PP2A and MEK/ERK complex. AP-1 mediated gene expression inhibits ERK phosphorylation. PMID:18039929
- BRAF: levels 0-1. RAF1 = v-raf-1 murine leukemia viral oncogene homolog 1 BRAF = v-raf murine sarcoma viral oncogene homolog B1 ARAF = v-raf murine sarcoma 3611 viral oncogene homolog  VARIABLE: RAF (any isoform) phosphorylation  Once activated, Raf family members are capable of initiating the phosphorylation cascade, whereby Raf activates MEK, and MEK in turn activates ERK. PMID:17496910  PKCalpha directly phosphorylates and activates Raf-1. PMID:8321321  Activated Ras recruits cytoplasmic Raf (MAPKKK) for activation. There are three mammalian serine/threonine Raf kinases: A-Raf, B-Raf, and Raf-1 (also known a
- RAS: levels 0-1. HRAS = v-Ha-ras Harvey rat sarcoma viral oncogene homolog KRAS = v-Ki-ras2 Kirsten rat sarcoma viral oncogene homolog NRAS = neuroblastoma RAS viral (v-ras) oncogene homolog  VARIABLE: RAS (any isoform) phosphorylation level  Grb2 molecules recruit the nucleotide exchange factor SOS, leading to the activation of the Ras-MAPK signaling cascade. Most of the signals activating the ERK pathway are initiated through receptor-mediated activation of the small G-protein, Ras. Ras is a membrane-bound protein activated through the exchange of bound GDP to GTP. The process of activating Ras thereby requi
- SOS: levels 0-1. SOS1 = son of sevenless homolog 1 (Drosophila) SOS2 = son of sevenless homolog 2 (Drosophila)  VARIABLE: SOS (any isoform) recruitment by GRB2  Sos is recruited from the cytosol to the plasma membrane as a result of its constitutive interaction with Grb2. It is in an autoinhibited state. PMID:17496910  The signaling pathways activated by FGFRs substantially overlap with those activated by EGFRs. Grb2 molecules bound to FRS2 recruit the nucleotide exchange factor SOS, leading to the activation of the Ras-MAPK signaling cascade. The process of activating Ras requires the recruitment of proteins
- GRB2: levels 0-1. GRB2 = growth factor receptor-bound protein 2  VARIABLE: GRB2 recruitment by activated RTKs  Grb2 is an adaptor protein, normally present in cytosol. It is recruited to the plasma membrane by activated RTKs. Sos is recruited from the cytosol to the plasma membrane as a result of its constitutive interaction with Grb2. It is in an autoinhibited state. PMID:17496910  The signaling pathways activated by FGFRs substantially overlap with those activated by EGFRs. Grb2 molecules recruit the nucleotide exchange factor SOS, leading to the activation of the Ras-MAPK signaling cascade. Grb2 recruits the
- SPRY: levels 0-1. SPRY2 = sprouty homolog 2 (Drosophila)  VARIABLE: SPRY2 phosphorylation level  Spry is induced by activated ERK, through phosphorylation on Tyr55. It positively regulates EGFR signalling by sequestering Cbl, whereas it negatively regulates FGFR signalling by sequestering Grb2 from FSR2. PMID:15173823
- PI3K: levels 0-1. PIK3CA = phosphoinositide-3-kinase, catalytic, alpha polypeptide  VARIABLE: PI3K activation level  Grb2 recruits the docking protein Gab1, which is tyrosine phosphorylated by FGFR, leading to recruitment and activation of the PI3K-Akt cell survival pathway. EGF stimulates a cell survival pathway mediated by phosphoinositide 3-kinase (PI3K) and the protein kinase Akt by an indirect mechanism in which tyrosine phosphorylation of the docking protein Gab1 or ErbB3 by EGFR leads to recruitment and activation of PI3K. PMID:15567848  Recruitment and activation of PI 3-kinase by Gab1 results in a posi
- GAB1: levels 0-1. GAB1 = GRB2-associated binding protein 1  VARIABLE: GAB1 phosphorylation level  Grb2 recruits the docking protein Gab1, which is tyrosine phosphorylated by EGFR or FGFR, leading to recruitment and activation of the PI3K-Akt cell survival pathway. PMID:15567848  Recruitment of PI 3-kinase by Gab1 results in a positive-feedback loop mediated by binding of the PH domain of Gab1 to the product of PI3-kinase activation, phosphatidylinositol-3,4,5-triphosphate. PMID:15199124
- EGF: levels 0-1; fixed. Model input  VARIABLE: any stimulus able to induce EGFR activation
- EGFR: levels 0-1. EGFR = epidermal growth factor receptor  VARIABLE: EGFR activation level  The ubiquitin ligase Cbl interacts with EGFR directly and indirectly through Grb2, promoting ubiquitination and degradation of EGFR PMID:15567848  Spry is induced by activated ERK. It positively regulates EGFR signalling by sequestering Cbl (positive feedback in the model, from Spry to EGFR), whereas it negatively regulates FGFR signalling by sequestering Grb2 from FSR2 (negative feedback in the model, from Spry to FSR2). PMID:15173823  PKC may cause phosphorylation of EGFR, leading to a decrease in its activity. PMID:63
- HGF: levels 0-1; fixed
- MET: levels 0-1
- CRAF: levels 0-1
- FGF: levels 0-1; fixed. Model input  VARIABLE: any stimulus able to induce FGFR3 activation
- FGFR2: levels 0-1. FGFR3 = fibroblast growth factor receptor 3  VARIABLE: FGFR3 activation level  Grb2, bound to Cbl, does not interact directly with FGFR but, rather, binds to tyrosine-phosphorylated FRS2, promoting ubiquitination and degradation of FRS2 and FGFR PMID:15567848  FGF stimulation leads to phosphorylation of Shp2 on a tyrosine residue that forms a complex with an additional molecule of Grb2. Grb2/Sos complexes are thus recruited directly and indirectly via Shp2 upon tyrosine phosphorylation of FRS2a in response to growth factor stimulation. PMID:11447289  Binding of FGF to FGFR leads to tyrosine ph
- FRS2: levels 0-1. FRS2 = fibroblast growth factor receptor substrate 2  VARIABLE: FRS2 phosphorylation level  FGF stimulation leads to phosphorylation of Shp2 on a tyrosine residue that forms a complex with an additional molecule of Grb2. Grb2/Sos complexes are thus recruited directly and indirectly via Shp2 upon tyrosine phosphorylation of FRS2a in response to growth factor stimulation. PMID:11447289  Spry is induced by activated ERK. It positively regulates EGFR signalling by sequestering Cbl (positive feedback in the model, from Spry to EGFR), whereas it negatively regulates FGFR signalling by sequestering G
- TSC2: levels 0-1
- mTOR: levels 0-1
- RHEB: levels 0-1
- SOX10: levels 0-1; fixed
- FOXD3: levels 0-1
- ERBB3: levels 0-1
- ERBB2: levels 0-1
- ATM: levels 0-1; fixed
- p53: levels 0-1
- p21: levels 0-1
- MDM2: levels 0-1

Logical rules
- PTEN: level 1 if p53; otherwise 0
   inputs: p53 (activates)
   PMID 12217521
- AKT: level 1 if PDPK1; otherwise 0
   inputs: PDPK1 (activates)
   PMID 15567848, PMID 12040186, PMID 11882383, PMID 10869359, PMID 11850850, PMID 12217521
- PDPK1: level 1 if PI3K; otherwise 0
   inputs: PI3K (activates)
   PMID 12040186
- p70: level 2 if PDPK1 and mTOR; level 1 if (PDPK1 or mTOR) and not (mTOR and PDPK1); otherwise 0
   inputs: PDPK1 (activates), mTOR (activates)
   PMID 12040186, PMID 11940578, PMID 10601235, PMID 11431469
- ERK: level 2 if MEK:2; level 1 if MEK:1 and not MEK:2; otherwise 0
   inputs: MEK (regulates)
   PMID 17496910, PMID 18039929, PMID 15173823, PMID 12792650, PMID 15187187, PMID 15239952
- Proliferation: level 2 if ERK and p70:2 and not p21; level 1 if ((ERK and p70:1) or (ERK:2 and not p70:2)) and not p21; otherwise 0
   inputs: p70 (regulates), p21 (inhibits), ERK (regulates)
   PMID 12040186, PMID 11805123, PMID 8614832
- MEK: level 2 if BRAF; level 1 if CRAF and not BRAF; otherwise 0
   inputs: BRAF (activates), CRAF (activates)
   PMID 17496910, PMID 18039929
- BRAF: level 1 if RAS and not AKT; otherwise 0
   inputs: RAS (activates), AKT (inhibits)
   PMID 17496910, PMID 8321321, PMID 18039929, PMID 19933846
- RAS: level 1 if SOS; otherwise 0
   inputs: SOS (activates)
   PMID 18039929, PMID 11274345, PMID 21779497, PMID 16488589
- SOS: level 1 if GRB2 and not SPRY; otherwise 0
   inputs: GRB2 (activates), SPRY (inhibits)
   PMID 17496910, PMID 18039929, PMID 21779497, PMID 9242373
- GRB2: level 1 if (EGFR or MET or ERBB3 or FRS2) and not SPRY; otherwise 0
   inputs: MET (activates), ERBB3 (activates), EGFR (activates), FRS2 (activates), SPRY (inhibits)
   PMID 17496910, PMID 15567848, PMID 11997436, PMID 17673906, PMID 11447289
- SPRY: level 1 if ERK; otherwise 0
   inputs: ERK (activates)
   PMID 15173823
- PI3K: level 1 if ((RAS and SOS) or GAB1 or ERBB3) and not PTEN; otherwise 0
   inputs: ERBB3 (activates), GAB1 (activates), SOS (activates), RAS (activates), PTEN (inhibits)
   PMID 15567848, PMID 15199124, PMID 21779497
- GAB1: level 1 if (EGFR and GRB2 and not ERK) or MET; otherwise 0
   inputs: MET (activates), EGFR (activates), GRB2 (activates), ERK (inhibits)
   PMID 15567848, PMID 15199124
- EGFR: level 1 if EGF and not FOXD3 and not ERK; otherwise 0
   inputs: EGF (activates), ERK (inhibits), FOXD3 (inhibits)
   PMID 15567848, PMID 15173823, PMID 6321473, PMID 17496910, PMID 2472219
- MET: level 1 if HGF; otherwise 0
   inputs: HGF (activates)
- CRAF: level 1 if RAS; otherwise 0
   inputs: RAS (activates)
- FGFR2: level 1 if FGF; otherwise 0
   inputs: FGF (activates)
   PMID 15567848, PMID 11447289, PMID 1656221, PMID 9694798, PMID 8622701, PMID 14699054
- FRS2: level 1 if FGFR2; otherwise 0
   inputs: FGFR2 (activates)
   PMID 11447289, PMID 15173823, PMID 11997436
- TSC2: level 1 if not AKT; otherwise 0
   inputs: AKT (inhibits)
- mTOR: level 1 if RHEB; otherwise 0
   inputs: RHEB (activates)
- RHEB: level 1 if not TSC2; otherwise 0
   inputs: TSC2 (inhibits)
- FOXD3: level 1 if SOX10 and not ERK; otherwise 0
   inputs: SOX10 (activates), ERK (inhibits)
- ERBB3: level 1 if FOXD3 and ERBB2; level 1 if active inputs are exactly {FOXD3}; otherwise 0
   inputs: ERBB2 (activates), FOXD3 (activates)
- ERBB2: level 1 if EGFR; otherwise 0
   inputs: EGFR (activates)
- p53: level 1 if ATM and not MDM2; otherwise 0
   inputs: MDM2 (inhibits), ATM (activates)
- p21: level 1 if p53 and not AKT; otherwise 0
   inputs: AKT (inhibits), p53 (activates)
- MDM2: level 1 if p53 and AKT and not ATM; otherwise 0
   inputs: AKT (activates), p53 (activates), ATM (inhibits)